cetrorelix
Mus musculus, Comparative Toxicogenomics Database, MeSH C062876

Cetrorelix results in increased expression of mRNA:
- Bax, Fas (PMID 17268770)

Cetrorelix results in increased expression of protein:
- Bax, Fas (PMID 17268770)

Cetrorelix results in increased activity of protein:
- Casp3, Casp9 (PMID 17268770)

Cetrorelix results in decreased secretion of protein:
- Lhb (PMID 28731686)

Interactions in context:
- cypermethrin inhibits the reaction [cetrorelix results in decreased secretion of LHB protein] (PMID 28731686)

Effects on cell and tissue processes:
- cetrorelix results in decreased male sex differentiation, in Genitalia, Male (PMID 28731686)
- cetrorelix results in decreased spermatogenesis, in Testis (PMID 17268770)
